MNXR151569: flavanone,NADPH:oxygen oxidoreductase

Reaction: luteolin (MNXM1086) + 2 O2 (MNXM735438) + 2 NADPH (MNXM738702) = myricetin (MNXM1936) + 2 NADP(+) (MNXM5)
Not balanced or not checked.
Compounds:
- luteolin (MNXM1086; chebi:57545), C15H9O6, charge -1, SMILES O=C1C=C(C2=CC(O)=C(O)C=C2)OC2=CC([O-])=CC(O)=C12
- O2 (MNXM735438; chebi:15379), O2, charge 0, SMILES O=O
- NADPH (MNXM738702; chebi:57783), C21H26N7O17P3, charge -4, SMILES NC(=O)C1=CN([C@@H]2O[C@H](COP(=O)([O-])OP(=O)([O-])OC[C@H]3O[C@@H](N4C=NC5=C4N=CN=C5N)[C@H](OP(=O)([O-])[O-])[C@@H]3O)[C@@H](O)[C@H]2O)C=CC1
- myricetin (MNXM1936; chebi:58395), C15H9O8, charge -1, SMILES O=C1C([O-])=C(C2=CC(O)=C(O)C(O)=C2)OC2=C1C(O)=CC(O)=C2
- NADP(+) (MNXM5; chebi:58349), C21H25N7O17P3, charge -3, SMILES NC(=O)C1=CC=C[N+]([C@@H]2O[C@H](COP(=O)([O-])OP(=O)([O-])OC[C@H]3O[C@@H](N4C=NC5=C4N=CN=C5N)[C@H](OP(=O)([O-])[O-])[C@@H]3O)[C@@H](O)[C@H]2O)=C1
EC numbers: 1.14.13.88 (Transferred entry: 1.14.14.81)

The same reaction in each source database:
- ModelSEED rxn04412 (flavanone,NADPH:oxygen oxidoreductase): 2 NADPH + 2 O2 + 2 H+ + Luteolin = 2 NADP + Myricetin
